MNXR162815: Triacylglycerol acylhydrolase (20:5(5Z,8Z,11Z,14Z,17Z)/20:5(5Z,8Z,11Z,14Z,17Z)/20:5(5Z,8Z,11Z,14Z,17Z))

Reaction: 1,2-Diacyl-sn-glycerol(20:5(5Z,8Z,11Z,14Z,17Z)/20:5(5Z,8Z,11Z,14Z,17Z)) + (5Z,8Z,11Z,14Z,17Z)-eicosapentaenoate = Triacylglycerol (20:5(5Z,8Z,11Z,14Z,17Z)/20:5(5Z,8Z,11Z,14Z,17Z)/20:5(5Z,8Z,11Z,14Z,17Z)) + H2O
Not balanced or not checked.
Compounds:
- 1,2-Diacyl-sn-glycerol(20:5(5Z,8Z,11Z,14Z,17Z)/20:5(5Z,8Z,11Z,14Z,17Z)) (MNXM1091561; biggM:12dgr205n3)
- (5Z,8Z,11Z,14Z,17Z)-eicosapentaenoate (MNXM727959; chebi:58562), C20H29O2, charge -1, SMILES CC/C=C\C/C=C\C/C=C\C/C=C\C/C=C\CCCC(=O)[O-]
- Triacylglycerol (20:5(5Z,8Z,11Z,14Z,17Z)/20:5(5Z,8Z,11Z,14Z,17Z)/20:5(5Z,8Z,11Z,14Z,17Z)) (MNXM1094232; biggM:tag205n3205n3205n3)
- H2O (WATER; mnx:WATER), H2O, charge 0, SMILES [H]O[H]

The same reaction in each source database:
- BiGG TAGAH_EPA_EPA_EPA_c (Triacylglycerol acylhydrolase (20:5(5Z,8Z,11Z,14Z,17Z)/20:5(5Z,8Z,11Z,14Z,17Z)/20:5(5Z,8Z,11Z,14Z,17Z))): H+ + Timnodonic acid C20:5, n-3 + 1,2-Diacyl-sn-glycerol(20:5(5Z,8Z,11Z,14Z,17Z)/20:5(5Z,8Z,11Z,14Z,17Z)) = H2O H2O + Triacylglycerol (20:5(5Z,8Z,11Z,14Z,17Z)/20:5(5Z,8Z,11Z,14Z,17Z)/20:5(5Z,8Z,11Z,14Z,17Z))
